TSR-GLUME (cpd29606) in ModelSEED biochemistry

Formed in:
- S-Adenosyl-L-methionine + TSR-GLU <=> S-Adenosyl-homocysteine + TSR-GLUME (rxn27762, EC 2.1.1.-)
Consumed in:
- H2O + TSR-GLUME <=> Methanol + TSR-GLU (rxn27991, EC 3.1.1.-)